Regulation of gastrulation enabled by znf281b Drer
Organism: Danio rerio
Type: Gene Ontology causal activity model
Gene products: znf281b

Activities:
1. activity of znf281b [mutant phenotype: PMID 39302832]
   is causally upstream of or within formation of primary germ layer [mutant phenotype: PMID 39302832]
2. activity of znf281b [mutant phenotype: PMID 39302832]
   is causally upstream of or within regulation of gastrulation [mutant phenotype: PMID 39302832]